Compensatory relationship between the ubiquitin‒proteasome pathway and the autolysosome pathway
Role of protein degradation systems in colorectal cancer. Zihan Cui, et al. Cell Death Discov. 2024;10(NA). PMC10940631, F3

Proteasome inhibitors can impede the degradation and accumulation of ubiquitinated proteins while also inducing autophagy through direct and indirect mechanisms, ultimately culminating in the apoptosis of cancer cells. In addition, inhibition of the autolysosome pathway through RNA interference and lysosomal inhibitor treatment can enhance proteasome activity and substrate protein degradation while also promoting cancer cell genesis and growth via p62 accumulation and its E3 ubiquitin ligase

Text mining of the figure suggests these Homo sapiens genes: ULK1, CCND1, CDKN1A, XIAP
